MNXR164547: reaction in the MetaNetX namespace

Reaction: Fe(3+) + triglucosyl-enterobactin = 6 H(+) + iron(III)-[triglucosyl-enterobactin] complex
Mass and charge balanced.
Compounds:
- Fe(3+) (MNXM1370984; chebi:29034), Fe, charge 3, SMILES [Fe+3]
- triglucosyl-enterobactin (MNXM746918; chebi:142960), C48H57N3O30, charge 0, SMILES O=C(N[C@H]1COC(=O)[C@@H](NC(=O)C2=CC([C@@H]3O[C@H](CO)[C@@H](O)[C@H](O)[C@H]3O)=CC(O)=C2O)COC(=O)[C@@H](NC(=O)C2=C(O)C(O)=CC([C@@H]3O[C@H](CO)[C@@H](O)[C@H](O)[C@H]3O)=C2)COC1=O)C1=CC([C@@H]2O[C@H](CO)[C@@H](O)[C@H](O)[C@H]2O)=CC(O)=C1O
- H(+) (MNXM1; mnx:PROTON), H, charge 1, SMILES [H+]
- iron(III)-[triglucosyl-enterobactin] complex (MNXM819165; metacycM:CPD-21589), C48H51FeN3O30, charge -3, SMILES O=C1N[C@H]2COC(=O)[C@@H]3COC(=O)[C@H](COC2=O)NC(=O)C2=C4O[Fe-3]56(OC4=CC([C@@H]4O[C@H](CO)[C@@H](O)[C@H](O)[C@H]4O)=C2)(OC2=C(O5)C1=CC([C@@H]1O[C@H](CO)[C@@H](O)[C@H](O)[C@H]1O)=C2)OC1=C(O6)C(=CC([C@@H]2O[C@H](CO)[C@@H](O)[C@H](O)[C@H]2O)=C1)C(=O)N3

The same reaction in each source database:
- MetaCyc RXN-20015: triglucosyl-enterobactin + Fe3+ => iron(III)-[triglucosyl-enterobactin] complex + 6 H+
